D-alanine biosynthesis in Pseudoalteromonas atlantica (strain T6c / ATCC BAA-1087)

Class: Amino-acid biosynthesis

Sub-pathway: D-alanine from L-alanine
Step 1 of 1: Alanine racemase, gene alr (Patl_4025), UniProt Q15NL4, EC 5.1.1.1
  L-alanine = D-alanine [RHEA:20249]
  Cofactors: pyridoxal 5'-phosphate
  Function: Catalyzes the interconversion of L-alanine and D-alanine. May also act on other amino acids.
  Evidence for the pathway: by sequence model
